Relations of Homo sapiens GAMT in HumanCyc, through Pathway Commons
The pairs below are inferred automatically from reactions and complexes. Any citations are for those, not for the pair itself.

GAMT catalyses a step that follows the step catalysed by MAT1A [PMID 2001229, 8651275, 9175157, 10514445, 10644686, 12163696]; MAT2A [PMID 2001229, 8651275, 9175157, 10514445, 10644686, 12163696]; MAT2B [PMID 2001229, 8651275, 9175157, 10514445, 10644686, 12163696].
GAMT catalyses a step that precedes the step catalysed by AHCY [PMID 2001229, 2596825, 8651275, 9586999, 12590576, 15024124 and 1 more]; AHCYL1 [PMID 8651275]; AHCYL2 [PMID 8651275]; CKB [PMID 2001229, 2324105, 2883200, 2914937, 3034271, 4524644 and 7 more]; CKM [PMID 2324105, 2914937, 4524644, 7410371, 8651275, 9722522 and 4 more]; CKMT1A [PMID 2324105, 2914937, 8651275, 9722522, 10674997, 11154064 and 2 more]; CKMT1B [PMID 2324105, 2914937, 8651275, 9722522, 10674997, 11154064 and 2 more]; CKMT2 [PMID 2324105, 2914937, 8651275, 9152853, 9722522, 10674997 and 3 more].